Curated chemical-gene interactions, Comparative Toxicogenomics Database
Organism: Rattus norvegicus

Effects on cell and tissue processes:
- the compound inhibits the reaction [S100B protein promotes the reaction [[Thioacetamide results in increased positive regulation of protein localization to nucleus] which results in decreased cytoplasmic sequestering of NF-kappaB]], in Astrocytes (PMID 34792689)
- the compound inhibits the reaction [S100B protein promotes the reaction [Thioacetamide results in increased positive regulation of NAD(P)H oxidase activity]], in Astrocytes (PMID 34792689)
- the compound inhibits the reaction [S100B protein promotes the reaction [Thioacetamide results in increased positive regulation of protein localization to nucleus]], in Astrocytes (PMID 34792689)

Compound: vatalanib (MeSH C404768)
